Organism: Escherichia coli K-12 MG1655
EC: 2.3.1.241
Location: Cell inner membrane; Single-pass membrane protein (Potential)
General function: Involved in transferase activity, transferring acyl groups
Specific function: Acylates the intermediate (KDO)2-lipid IVA to form (KDO)2-(lauroyl)-lipid IVA. Has 10 fold selectivity for lauroyl- ACP over myristoyl-ACP

Pathways:
Lipopolysaccharide biosynthesis (ec00540)

Reactions:
Lauroyl-KDO2-lipid IV(A) + Acyl-carrier protein + Dodecanoyl-[acyl-carrier protein] + KDO(2)-lipid IV(A) <=> Dodecanoyl-[acyl-carrier protein] + Di[3-deoxy-D-manno-octulosonyl]-lipid IV(A) + Lauroyl-KDO2-lipid IV(A) + Acyl-carrier protein
a-Kdo-(2->4)-a-Kdo-(2->6)-lipid IVA + dodecanoyl-[acp]  => Lauroyl-KDO2-lipid IV(A) + a holo-[acyl-carrier protein]
Dodecanoyl-ACP (n-C12:0ACP) + KDO(2)-lipid IV(A) => acyl carrier protein + KDO(2)-lipid IV(A) with laurate

Metabolites:
a-Kdo-(2->4)-a-Kdo-(2->6)-lipid IVA; KDO(2)-lipid IV(A); KDO(2)-lipid IV(A) with laurate; Lauroyl-KDO2-lipid IV(A)

Gene Ontology:
Component: cell part; cell wall; external encapsulating structure; Gram-negative-bacterium-type cell wall; integral to membrane; intrinsic to membrane; membrane part; peptidoglycan-based cell wall
Function: acyltransferase activity; catalytic activity; transferase activity; transferase activity, transferring acyl groups; transferase activity, transferring acyl groups other than amino-acyl groups
Process: carbohydrate metabolic process; lipopolysaccharide core region biosynthetic process; metabolic process; oligosaccharide biosynthetic process; oligosaccharide metabolic process; primary metabolic process

References:
PMID 9278503, PMID 2203778, PMID 16738553, PMID 1846149, PMID 1840644, PMID 8905232, PMID 1537791

Protein: Lipid A biosynthesis lauroyl acyltransferase (htrB, b1054, UniProt P0ACV0); also called Heat shock protein B